Metronidazole benzoate (USP)
KEGG drug D08214
Also called: Elyzol (TN)

[Properties]
  Formula: C13H13N3O4
  Exact mass: 275.0906
  Mol weight: 275.26

[Efficacy]
  Antibacterial, Antiprotozoal, DNA synthesis inhibitor

[Targets]
  DNA

[Metabolism]
  Enzyme: CYP2A6

[Interactions]
  CYP inhibition: CYP2C9

[Class]
  Antiparasitic
  DG01884  Imidazole antiprotozoal
  Metabolizing enzyme substrate
  DG01638  CYP2A6 substrate
  Metabolizing enzyme inhibitor
  DG01643  CYP2C9 inhibitor

[Classification]
  Anatomical Therapeutic Chemical (ATC) classification > A ALIMENTARY TRACT AND METABOLISM > A01 STOMATOLOGICAL PREPARATIONS > A01A STOMATOLOGICAL PREPARATIONS > A01AB Antiinfectives and antiseptics for local oral treatment > A01AB17 Metronidazole
  Anatomical Therapeutic Chemical (ATC) classification > D DERMATOLOGICALS > D06 ANTIBIOTICS AND CHEMOTHERAPEUTICS FOR DERMATOLOGICAL USE > D06B CHEMOTHERAPEUTICS FOR TOPICAL USE > D06BX Other chemotherapeutics > D06BX01 Metronidazole
  Anatomical Therapeutic Chemical (ATC) classification > G GENITO URINARY SYSTEM AND SEX HORMONES > G01 GYNECOLOGICAL ANTIINFECTIVES AND ANTISEPTICS > G01A ANTIINFECTIVES AND ANTISEPTICS, EXCL. COMBINATIONS WITH CORTICOSTEROIDS > G01AF Imidazole derivatives > G01AF01 Metronidazole
  Anatomical Therapeutic Chemical (ATC) classification > J ANTIINFECTIVES FOR SYSTEMIC USE > J01 ANTIBACTERIALS FOR SYSTEMIC USE > J01X OTHER ANTIBACTERIALS > J01XD Imidazole derivatives > J01XD01 Metronidazole
  Anatomical Therapeutic Chemical (ATC) classification > P ANTIPARASITIC PRODUCTS, INSECTICIDES AND REPELLENTS > P01 ANTIPROTOZOALS > P01A AGENTS AGAINST AMOEBIASIS AND OTHER PROTOZOAL DISEASES > P01AB Nitroimidazole derivatives > P01AB01 Metronidazole
  Drug groups > Antiparasitic > DG01884  Imidazole antiprotozoal > DG00006  Metronidazole
  Drug groups > Metabolizing enzyme substrate > DG01638  CYP2A6 substrate > DG00006  Metronidazole
  Drug groups > Metabolizing enzyme inhibitor > DG01643  CYP2C9 inhibitor > DG00006  Metronidazole
  Antimicrobials > Antibacterials > Bactericidal action > Imidazole
  Antimicrobials > Antiparasitics > Agents against Amebiasis and other antiprotozoals > Nitroimidazole derivatives
  Drug metabolizing enzymes and transporters [br08309.html] > Drug metabolizing enzymes

[Comment]
  Nitroimidazole derivative
  ATC code: A01AB17 D06BX01 G01AF01 J01XD01 P01AB01
  Chemical structure group: DG00006
  Product (DG00006): D00409<JP/US>

[Cross-references]
  CAS: 13182-89-3
  PubChem: 96024902
  LigandBox: D08214
  J-GLOBAL: J213.728C
